Organism: Homo sapiens

Regulation collected from pathway and interaction resources:
1. EZH2 (Histone-lysine N-methyltransferase EZH2) represses transcription of [this gene product] [TransmiR; PMID 27831649]
2. SOX4 (Transcription factor SOX-4) represses transcription of [this gene product] [TransmiR; PMID 27831649]

Target: hsa-miR-129
Identifier: MIMAT0000242